# T-box(Trp) regulon

Organism: Clostridium nexile DSM 1787
Source: RegPrecise 3
Regulator type: RNA regulatory element
Size: 7 genes in 2 operons
Method: comparative genomics reconstruction; positions are relative to the first gene's start codon

Regulated operons:
Operon trpB2
  Element: AAATAAACCGATGAG... at -345 (score 84.6)
  trpB2 (CLONEX_00452): Tryptophan synthase beta chain like (EC 4.2.1.20)
Operon trpE-trpG-trpD-trpC-trpB-trpA
  Element: CGTCAAACCGTTGAA... at -394 (score 84.3)
  trpE (CLONEX_03129): Anthranilate synthase, aminase component (EC 4.1.3.27) # TrpAa
  trpG (CLONEX_03128): Anthranilate synthase, amidotransferase component (EC 4.1.3.27) @ Para-aminobenzoate synthase, amidotransferase component (EC 2.6.1.85) # TrpAb@PabAb
  trpD (CLONEX_03127): Anthranilate phosphoribosyltransferase (EC 2.4.2.18)
  trpC (CLONEX_03126): Indole-3-glycerol phosphate synthase (EC 4.1.1.48)
  trpB (CLONEX_03125): Tryptophan synthase beta chain (EC 4.2.1.20)
  trpA (CLONEX_03124): Tryptophan synthase alpha chain (EC 4.2.1.20)

Biological process: Amino acid metabolism
Effector: Trp-tRNA
Regulator family: RF00230
Regulog: T-box(Trp) - Clostridiaceae
